Diminished differentiation of activated B lymphocytes
Key event 2396, AOP-Wiki

Level of organisation: Cellular
Upstream events: Inhibition, Nuclear factor kappa B (NF-kB); Diminished proliferation of activated B lymphocytes
Downstream events: Reduced antibody production

Part of:
- PPARgamma activation leads to a diminished vaccine response (AOP 618, as key event)